KANK3
Organism: Homo sapiens
Identifier: Q6NY19
Protein name: KN motif and ankyrin repeat domain-containing protein 3

Regulation collected from pathway and interaction resources:
1. FOXP3 (Forkhead box protein P3) regulates transcription of KANK3 [HTRIdb; PMID 20554955]

Intercellular roles and location: intracellular